MNXR202188: (R)-3-[(carboxymethyl)amino]fatty acid dioxygenase/decarboxylase

Reaction: 2 2-oxoglutarate + a (3R)-3-[(carboxymethyl)amino]fatty acid + 2 O2 = 3 CO2 + a (3R)-3-isocyanyl-fatty acid + 2 succinate + 2 H2O
Not balanced or not checked.
Compounds:
- 2-oxoglutarate (MNXM1368744; chebi:16810), C5H4O5, charge -2, SMILES O=C([O-])CCC(=O)C(=O)[O-]
- a (3R)-3-[(carboxymethyl)amino]fatty acid (MNXM1561204; chebi:193080), C5H7NO4*, charge -1, SMILES [*][C@H](CC(=O)[O-])[NH2+]CC(=O)[O-]
- O2 (MNXM735438; chebi:15379), O2, charge 0, SMILES O=O
- CO2 (MNXM13; chebi:16526), CO2, charge 0, SMILES O=C=O
- a (3R)-3-isocyanyl-fatty acid (MNXM1561206; chebi:193084), C4H3NO2*, charge -1, SMILES [*][C@H](CC(=O)[O-])[N+]#[C-]
- succinate (MNXM25; chebi:30031), C4H4O4, charge -2, SMILES O=C([O-])CCC(=O)[O-]
- H2O (WATER; mnx:WATER), H2O, charge 0, SMILES [H]O[H]
EC numbers: 1.14.11.78 ((R)-3-[(carboxymethyl)amino]fatty acid dioxygenase/decarboxylase)

The same reaction in each source database:
- Rhea 74931: a (3R)-3-[(carboxymethyl)amino]fatty acid + 2 2-oxoglutarate + 2 O2 = a (3R)-3-isocyanyl-fatty acid + 2 succinate + 3 CO2 + 2 H2O
